Ortholog: MscS family membrane protein
KEGG ortholog K16052
Symbol: ynaI, mscMJ

## Functional classification
KEGG Orthology (KO) > Brite Hierarchies > Protein families: signaling and cellular processes > Transporters
Transporters > Other transporters > Pores ion channels

## Genes in model organisms
Escherichia coli K-12 MG1655: ynaI
Bacillus subtilis subsp. subtilis 168: yhdY

## Cross-references
COG: COG0668
GO: 0008381
TC: 1.A.23.4

## References
Pivetti CD et al. Two families of mechanosensitive channel proteins. Microbiol Mol Biol Rev 67:66-85, table of contents (2003) doi:10.1128/MMBR.67.1.66-85.2003
